MIR4778 (Homo sapiens): relations recorded in Comparative Toxicogenomics Database

MIR4778 is affected by cyclosporin A [PMID 27989131]; sodium arsenite [PMID 28972549]; toluene [PMID 28245982].